Organism: Homo sapiens

Regulation collected from pathway and interaction resources:
1. ATM (Serine-protein kinase ATM) acts on [this gene product] [SPIKE; PMID 17525332]
2. ATR (Serine/threonine-protein kinase ATR) acts on [this gene product] [SPIKE; PMID 18077418]
3. Signalling regulators without a cited paper, each acts on [this gene product]: CHEK1 [PhosphoSite, iPTMnet]
4. AR (Androgen receptor) regulates transcription of [this gene product] [HTRIdb; PMID 20610535]
5. FOXP3 (Forkhead box protein P3) regulates transcription of [this gene product] [HTRIdb; PMID 20554955]
6. Phosphorylation at Ser375 by CHEK1 [PhosphoSite]
7. Binding partners, no direction known: CALCOCO2 [HPRD, SPIKE; PMID 16189514, 17145710]; CCDC85B [HPRD, SPIKE; PMID 16189514]; EFEMP2 [HPRD, SPIKE; PMID 16189514, 16713569]; FHL2 [HPRD, Lit-BM-17; PMID 11813260]; HOOK2 [HPRD, SPIKE; PMID 16189514]; KIFBP [HPRD, SPIKE; PMID 16189514, 16713569]; KRT15 [HPRD, SPIKE; PMID 16189514]; KRT19 [HPRD, SPIKE; PMID 16189514]; KRTAP4-12 [HPRD, SPIKE; PMID 16189514, 16713569]; PLSCR1 [HPRD, SPIKE; PMID 16189514, 16713569]; WWP1 [HPRD, SPIKE; PMID 16189514, 16713569]; YWHAG [HINT, IntAct, SPIKE; PMID 17353931, 33961781, 35271311, 17145710]

Intercellular roles and location: intracellular

Target: ZNF638
Identifier: Q14966
Protein name: Zinc finger protein 638